Organism: Buchnera aphidicola subsp. Cinara cedri (strain Cc)

Sub-pathway: D-glyceraldehyde 3-phosphate and glycerone phosphate from D-glucose
Step 2 of 4: Glucose-6-phosphate isomerase, gene pgi (BCc_372), UniProt Q056X6, EC 5.3.1.9
  alpha-D-glucose 6-phosphate = beta-D-fructose 6-phosphate [RHEA:11816]
  Location: Cytoplasm
  Function: Catalyzes the reversible isomerization of glucose-6-phosphate to fructose-6-phosphate.
  Evidence for the pathway: by sequence model
Step 3 of 4: ATP-dependent 6-phosphofructokinase, gene pfkA (BCc_187), UniProt Q057P0, EC 2.7.1.11
  beta-D-fructose 6-phosphate + ATP = beta-D-fructose 1,6-bisphosphate + ADP + H(+) [RHEA:16109]
  Cofactors: Mg(2+)
  Regulation: Allosterically activated by ADP and other diphosphonucleosides, and allosterically inhibited by phosphoenolpyruvate.
  Location: Cytoplasm
  Evidence for the pathway: by sequence model

Sub-pathway: D-glyceraldehyde 3-phosphate from glycerone phosphate
Step 1 of 1: Triosephosphate isomerase, gene tpiA (BCc_188), UniProt Q057N9, EC 5.3.1.1
  D-glyceraldehyde 3-phosphate = dihydroxyacetone phosphate [RHEA:18585]
  Location: Cytoplasm
  Function: Involved in the gluconeogenesis. Catalyzes stereospecifically the conversion of dihydroxyacetone phosphate (DHAP) to D-glyceraldehyde-3-phosphate (G3P).
  Evidence for the pathway: by sequence model

Sub-pathway: pyruvate from D-glyceraldehyde 3-phosphate
Step 3 of 5: 2,3-bisphosphoglycerate-dependent phosphoglycerate mutase, gene gpmA (BCc_186), UniProt Q057P1, EC 5.4.2.11
  (2R)-2-phosphoglycerate = (2R)-3-phosphoglycerate [RHEA:15901]
  Function: Catalyzes the interconversion of 2-phosphoglycerate and 3-phosphoglycerate.
  Evidence for the pathway: by sequence model
Step 4 of 5: Enolase, gene eno (BCc_264), UniProt Q057H3, EC 4.2.1.11
  (2R)-2-phosphoglycerate = phosphoenolpyruvate + H2O [RHEA:10164]
  Cofactors: Mg(2+)
  Location: Cytoplasm. Secreted. Cell surface
  Function: Catalyzes the reversible conversion of 2-phosphoglycerate (2-PG) into phosphoenolpyruvate (PEP). It is essential for the degradation of carbohydrates via glycolysis.
  Evidence for the pathway: by sequence model

Pathway: glycolysis (carbohydrate degradation) in Buchnera aphidicola subsp. Cinara cedri (strain Cc).
